Air Pollutants (part 36 of 72)
Homo sapiens, Comparative Toxicogenomics Database, MeSH D000393

- [Air Pollutants results in increased abundance of Ozone] which affects the expression of MGRN1 mRNA (PMID 35430440)
- [Smoke results in increased abundance of Air Pollutants] which results in decreased expression of MGST1 mRNA (PMID 38245732)
- [Air Pollutants results in increased abundance of Particulate Matter] which results in decreased expression of MGST3 mRNA (PMID 38156290)
- [Air Pollutants results in increased abundance of Particulate Matter] which results in decreased expression of MHENCR mRNA (PMID 38156290)
- [Smoke results in increased abundance of Air Pollutants] which results in decreased expression of MIA mRNA (PMID 38245732)
- [Air Pollutants results in increased abundance of Particulate Matter] which results in increased expression of MIA2 mRNA (PMID 38156290)
- [Air Pollutants results in increased abundance of [Acrolein co-treated with methacrylaldehyde co-treated with alpha-pinene co-treated with Ozone]] which results in decreased expression of MIA3 mRNA (PMID 32699268)
- [Air Pollutants results in increased abundance of Particulate Matter] which results in increased expression of MIA3 mRNA (PMID 38156290)
- [Air Pollutants results in increased abundance of Particulate Matter] which results in decreased expression of MIB1 mRNA (PMID 37586242)
- [Air Pollutants results in increased abundance of [Acrolein co-treated with methacrylaldehyde co-treated with alpha-pinene co-treated with Ozone]] which results in increased expression of and results in increased oxidation of MIB2 mRNA (PMID 32699268)
- [Air Pollutants results in increased abundance of Ozone] which affects the expression of MIB2 mRNA (PMID 35430440)
- [Air Pollutants results in increased abundance of Nitrogen Oxides] which affects the methylation of MICAL1 gene (PMID 34941772)
- [Air Pollutants results in increased abundance of Ozone] which affects the expression of MICAL1 mRNA (PMID 35430440)
- [Smoke results in increased abundance of Air Pollutants] which results in decreased expression of MICAL1 mRNA (PMID 38245732)
- [Air Pollutants results in increased abundance of Particulate Matter] which results in increased expression of MICAL2 mRNA (PMID 38156290)
- [Air Pollutants results in increased abundance of Particulate Matter] which results in decreased expression of MICB mRNA (PMID 37586242)
- [Air Pollutants results in increased abundance of Particulate Matter] which results in decreased expression of MICOS10 mRNA (PMID 37586242)
- [Air Pollutants results in increased abundance of Particulate Matter analog] which results in decreased expression of MICOS13 mRNA (PMID 38156290)
- [Air Pollutants results in increased abundance of Particulate Matter] which results in decreased expression of MICOS13 mRNA (PMID 38156290)
- [Air Pollutants results in increased abundance of [Acrolein co-treated with methacrylaldehyde co-treated with alpha-pinene co-treated with Ozone]] which results in increased oxidation of MICU1 mRNA (PMID 32699268)
- [Air Pollutants results in increased abundance of Particulate Matter] which results in decreased expression of MICU2 mRNA (PMID 37586242)
- [Air Pollutants results in increased abundance of Particulate Matter] which results in decreased expression of MICU3 mRNA (PMID 37586242)
- [Air Pollutants results in increased abundance of Particulate Matter analog] which results in decreased expression of MID1 mRNA (PMID 38156290)
- [Air Pollutants results in increased abundance of Particulate Matter] which results in decreased expression of MID1 mRNA (PMID 38156290)
- [Air Pollutants results in increased abundance of Particulate Matter] which results in increased expression of MID1IP1 mRNA (PMID 37586242)
- [Air Pollutants results in increased abundance of Particulate Matter] which results in increased expression of MID2 mRNA (PMID 38156290)
- [Air Pollutants results in increased abundance of Ozone] which affects the expression of MIDN mRNA (PMID 35430440)
- [Air Pollutants results in increased abundance of Particulate Matter] which results in increased expression of MIDN mRNA (PMID 37586242)
- [Air Pollutants results in increased abundance of [Acrolein co-treated with methacrylaldehyde co-treated with alpha-pinene co-treated with Ozone]] which results in increased oxidation of MIEF1 mRNA (PMID 32699268)
- [Air Pollutants results in increased abundance of [Acrolein co-treated with methacrylaldehyde co-treated with alpha-pinene co-treated with Ozone]] which affects the expression of MIER3 mRNA (PMID 32699268)
- [Air Pollutants results in increased abundance of Particulate Matter analog] which results in decreased expression of MIF mRNA (PMID 38156290)
- [Air Pollutants results in increased abundance of Particulate Matter] which results in decreased expression of MIF mRNA (PMID 38156290)
- [Air Pollutants results in increased abundance of [Acrolein co-treated with methacrylaldehyde co-treated with alpha-pinene co-treated with Ozone]] which results in increased expression of MIF4GD mRNA (PMID 32699268)
- [Air Pollutants results in increased abundance of [Acrolein co-treated with methacrylaldehyde co-treated with alpha-pinene co-treated with Ozone]] which results in decreased expression of MIGA1 mRNA (PMID 32699268)
- [Air Pollutants results in increased abundance of Particulate Matter] which results in decreased expression of MIGA1 mRNA (PMID 37586242)
- [Smoke results in increased abundance of Air Pollutants] which results in decreased expression of MIGA1 mRNA (PMID 38245732)
- [Air Pollutants results in increased abundance of [Acrolein co-treated with methacrylaldehyde co-treated with alpha-pinene co-treated with Ozone]] which results in increased oxidation of MIIP mRNA (PMID 32699268)
- [Air Pollutants results in increased abundance of Ozone] which affects the expression of MIIP mRNA (PMID 35430440)
- [Air Pollutants results in increased abundance of Particulate Matter] which results in decreased expression of MINDY2 mRNA (PMID 37586242)
- [Air Pollutants results in increased abundance of Particulate Matter] which results in decreased expression of MINDY3 mRNA (PMID 37586242)
- [Air Pollutants results in increased abundance of Particulate Matter analog] which results in decreased expression of MINK1 mRNA (PMID 38156290)
- [Air Pollutants results in increased abundance of Particulate Matter] which results in decreased expression of MINK1 mRNA (PMID 38156290)
- [Air Pollutants results in increased abundance of Particulate Matter] which results in increased expression of MINK1 mRNA (PMID 37586242)
- [Air Pollutants results in increased abundance of Particulate Matter] which results in decreased expression of MINPP1 mRNA (PMID 37586242)
- [Air Pollutants results in increased abundance of Particulate Matter] which results in decreased expression of MIPEP mRNA (PMID 37586242)
- [Smoke results in increased abundance of Air Pollutants] which results in increased expression of MIPEP mRNA (PMID 38245732)
- [[Coal results in increased abundance of Smoke] which results in increased abundance of Air Pollutants] which results in increased expression of MIR100 mRNA (PMID 26468118)
- [Air Pollutants results in increased abundance of [Acrolein co-treated with methacrylaldehyde co-treated with alpha-pinene co-treated with Ozone]] which results in decreased expression of MIR100HG mRNA (PMID 32699268)
- [Air Pollutants results in increased abundance of [Carbon co-treated with Particulate Matter]] which results in increased expression of MIR107 mRNA (PMID 31268311)
- [Air Pollutants results in increased abundance of Particulate Matter] which results in decreased expression of MIR1-1 (PMID 24257509)
- [Air Pollutants results in increased abundance of Soot] which results in decreased expression of MIR1-1 (PMID 24257509)
- [Air Pollutants results in increased abundance of Particulate Matter] which results in decreased expression of MIR12136 mRNA (PMID 38200189)
- [Air Pollutants results in increased abundance of [Particulate Matter co-treated with Carbon co-treated with Sulfur Dioxide co-treated with Nitrogen Oxides co-treated with Carbon Monoxide]] which results in increased expression of MIR1224 mRNA (PMID 31268311)
- [Air Pollutants results in increased abundance of Ozone] which affects the secretion of MIR1228 (PMID 36640488)
- [Air Pollutants results in increased abundance of Particulate Matter] which affects the secretion of MIR1228 (PMID 36640488)
- [Air Pollutants results in increased abundance of [Carbon co-treated with Particulate Matter]] which results in increased expression of MIR125A mRNA (PMID 31268311)
- [Air Pollutants results in increased abundance of [Particulate Matter co-treated with Carbon co-treated with Sulfur Dioxide co-treated with Nitrogen Oxides]] which results in increased expression of MIR125A mRNA (PMID 31268311)
- [Air Pollutants results in increased abundance of Particulate Matter] which results in decreased expression of MIR126 (PMID 24257509)
- [Air Pollutants results in increased abundance of Soot] which results in decreased expression of MIR126 (PMID 24257509)
- [Air Pollutants results in increased abundance of Particulate Matter] which affects the expression of MIR1296 mRNA (PMID 33212358)
- [Air Pollutants results in increased abundance of Ozone] which affects the secretion of MIR1323 (PMID 36640488)
- [Air Pollutants results in increased abundance of Particulate Matter] which affects the secretion of MIR1323 (PMID 36640488)
- [Air Pollutants results in increased abundance of Particulate Matter] which results in decreased expression of MIR135A1 (PMID 24257509)
- [Air Pollutants results in increased abundance of Soot] which results in decreased expression of MIR135A1 (PMID 24257509)
- [Air Pollutants results in increased abundance of Particulate Matter] which affects the secretion of MIR140 (PMID 36640488)
- [Air Pollutants results in increased abundance of [Particulate Matter co-treated with Carbon co-treated with Sulfur Dioxide co-treated with Nitrogen Oxides]] which results in increased expression of MIR1468 mRNA (PMID 31268311)
- [Air Pollutants results in increased abundance of Nitrogen Dioxide] which results in decreased expression of MIR146A mRNA (PMID 37037173)
- [Air Pollutants results in increased abundance of Particulate Matter] which results in decreased expression of MIR146A (PMID 24257509)
- [Air Pollutants results in increased abundance of Soot] which results in decreased expression of MIR146A (PMID 24257509)
- [Air Pollutants results in increased abundance of [Carbon co-treated with Particulate Matter]] which results in increased expression of MIR146B mRNA (PMID 31268311)
- [Air Pollutants results in increased abundance of [Particulate Matter co-treated with Carbon co-treated with Sulfur Dioxide co-treated with Nitrogen Oxides]] which results in increased expression of MIR146B mRNA (PMID 31268311)
- [Air Pollutants results in increased abundance of Particulate Matter] which results in decreased expression of MIR149 mRNA (PMID 34331613)
- MIR149 mRNA affects the susceptibility to [Air Pollutants results in increased abundance of Particulate Matter] (PMID 34331613)
- [MIR149 mRNA affects the susceptibility to [Air Pollutants results in increased abundance of Particulate Matter]] which results in decreased expression of NFKB1 mRNA (PMID 34331613)
- [MIR149 mRNA affects the susceptibility to [Air Pollutants results in increased abundance of Particulate Matter]] which results in decreased expression of NFKB1 protein modified form (PMID 34331613)
- [MIR149 mRNA affects the susceptibility to [Air Pollutants results in increased abundance of Particulate Matter]] which results in decreased expression of RELA protein modified form (PMID 34331613)
- [MIR149 mRNA affects the susceptibility to [Air Pollutants results in increased abundance of Particulate Matter]] which results in decreased expression of TAB2 mRNA (PMID 34331613)
- [MIR149 mRNA affects the susceptibility to [Air Pollutants results in increased abundance of Particulate Matter]] which results in decreased expression of TAB2 protein (PMID 34331613)
- [MIR149 mRNA affects the susceptibility to [Air Pollutants results in increased abundance of Particulate Matter]] which results in decreased expression of TNF mRNA (PMID 34331613)
- [MIR149 mRNA affects the susceptibility to [Air Pollutants results in increased abundance of Particulate Matter]] which results in decreased expression of TNF protein (PMID 34331613)
- [[Coal results in increased abundance of Smoke] which results in increased abundance of Air Pollutants] which results in increased expression of MIR152 mRNA (PMID 26468118)
- [Air Pollutants results in increased abundance of [Particulate Matter co-treated with Carbon co-treated with Sulfur Dioxide co-treated with Nitrogen Oxides]] which results in increased expression of MIR155 mRNA (PMID 31268311)
- [Air Pollutants results in increased abundance of Particulate Matter] which results in decreased expression of MIR155 (PMID 24257509)
- [Air Pollutants results in increased abundance of Soot] which results in decreased expression of MIR155 (PMID 24257509)
- [[Vehicle Emissions results in increased abundance of Air Pollutants] which results in increased abundance of Particulate Matter] which results in increased expression of MIR15A mRNA (PMID 29980036)
- [Air Pollutants results in increased abundance of Vehicle Emissions] which results in decreased expression of MIR16-2 mRNA (PMID 35917698)
- [Air Pollutants results in increased abundance of [Acrolein co-treated with methacrylaldehyde co-treated with alpha-pinene co-treated with Ozone]] which results in decreased expression of MIR17HG mRNA (PMID 32699268)
- [Air Pollutants results in increased abundance of Particulate Matter] which results in decreased expression of MIR181A2HG mRNA (PMID 38156290)
- [Air Pollutants results in increased abundance of [Particulate Matter co-treated with Carbon co-treated with Sulfur Dioxide co-treated with Nitrogen Oxides co-treated with Carbon Monoxide]] which results in increased expression of MIR186 mRNA (PMID 31268311)
- [Air Pollutants results in increased abundance of Nitrogen Dioxide] which results in decreased expression of MIR191 mRNA (PMID 37037173)
- [Air Pollutants results in increased abundance of Particulate Matter] which results in decreased expression of MIR191 mRNA (PMID 37037173)
- [Air Pollutants results in increased abundance of Particulate Matter analog] which results in decreased expression of MIR1915HG mRNA (PMID 38156290)
- [Air Pollutants results in increased abundance of Particulate Matter] which results in decreased expression of MIR1915HG mRNA (PMID 38156290)
- [Air Pollutants results in increased abundance of Vehicle Emissions] which results in decreased expression of MIR195 mRNA (PMID 35917698)
- [Air Pollutants results in increased abundance of [Particulate Matter co-treated with Carbon co-treated with Sulfur Dioxide co-treated with Nitrogen Oxides co-treated with Carbon Monoxide]] which results in increased expression of MIR197 mRNA (PMID 31268311)
- [[Vehicle Emissions results in increased abundance of Air Pollutants] which results in increased abundance of Particulate Matter] which results in decreased expression of MIR197 mRNA (PMID 29980036)
- [Air Pollutants results in increased abundance of Particulate Matter] which affects the secretion of MIR19B1 (PMID 36640488)
- [Air Pollutants results in increased abundance of Particulate Matter] which results in increased expression of MIR200B (PMID 37692372)
- [Air Pollutants results in increased abundance of Particulate Matter] which results in increased expression of MIR200C (PMID 37692372)
- [Air Pollutants results in increased abundance of [Acrolein co-treated with methacrylaldehyde co-treated with alpha-pinene co-treated with Ozone]] which results in increased expression of MIR205HG mRNA (PMID 32699268)
- [Air Pollutants results in increased abundance of Particulate Matter analog] which results in decreased expression of MIR205HG mRNA (PMID 38156290)
- [Air Pollutants results in increased abundance of Particulate Matter] which results in decreased expression of MIR205HG mRNA (PMID 38156290)
- [[Vehicle Emissions results in increased abundance of Air Pollutants] which results in increased abundance of Particulate Matter] which results in decreased expression of MIR20A mRNA (PMID 29980036)
- [Air Pollutants results in increased abundance of [Carbon co-treated with Particulate Matter]] which results in increased expression of MIR21 mRNA (PMID 31268311)
- [Air Pollutants results in increased abundance of Carbon] which results in increased expression of MIR21 mRNA (PMID 31268311)
- [Air Pollutants results in increased abundance of [Particulate Matter co-treated with Carbon co-treated with Sulfur Dioxide co-treated with Nitrogen Oxides co-treated with Carbon Monoxide]] which results in increased expression of MIR21 mRNA (PMID 31268311)
- [Air Pollutants results in increased abundance of [Particulate Matter co-treated with Carbon co-treated with Sulfur Dioxide co-treated with Nitrogen Oxides]] which results in increased expression of MIR21 mRNA (PMID 31268311)
- [Air Pollutants results in increased abundance of Particulate Matter] which results in decreased expression of MIR21 (PMID 24257509)
- [Air Pollutants results in increased abundance of Soot] which results in decreased expression of MIR21 (PMID 24257509)
- [Air Pollutants results in increased abundance of Vehicle Emissions] which results in increased expression of MIR21 mRNA (PMID 35917698)
- [Air Pollutants results in increased abundance of [Particulate Matter co-treated with Carbon co-treated with Sulfur Dioxide co-treated with Nitrogen Oxides]] which results in increased expression of MIR210 mRNA (PMID 31268311)
- [Air Pollutants results in increased abundance of Particulate Matter analog] which results in decreased expression of MIR210HG mRNA (PMID 38156290)
- [Air Pollutants results in increased abundance of Particulate Matter] which results in decreased expression of MIR210HG mRNA (PMID 38156290)
- [Smoke results in increased abundance of Air Pollutants] which results in increased expression of MIR210HG mRNA (PMID 38245732)
- [Air Pollutants results in increased abundance of Nitrogen Dioxide] which affects the secretion of MIR2115 (PMID 36640488)
- [Air Pollutants results in increased abundance of Ozone] which affects the secretion of MIR2115 (PMID 36640488)
- [Air Pollutants results in increased abundance of Particulate Matter] which affects the secretion of MIR2115 (PMID 36640488)
- [Air Pollutants results in increased abundance of Particulate Matter] which results in decreased expression of MIR222 (PMID 24257509)
- [Air Pollutants results in increased abundance of Soot] which results in decreased expression of MIR222 (PMID 24257509)
- [Air Pollutants results in increased abundance of Nitrogen Dioxide] which results in decreased expression of MIR223 mRNA (PMID 37037173)
- [Air Pollutants results in increased abundance of [Acrolein co-treated with methacrylaldehyde co-treated with alpha-pinene co-treated with Ozone]] which results in decreased expression of MIR22HG mRNA (PMID 32699268)
- [Air Pollutants results in increased abundance of Nitrogen Dioxide] which results in decreased expression of MIR23A mRNA (PMID 37037173)
- [Air Pollutants results in increased abundance of [Particulate Matter co-treated with Carbon co-treated with Sulfur Dioxide co-treated with Nitrogen Oxides]] which results in increased expression of MIR23C mRNA (PMID 31268311)
- [Air Pollutants results in increased abundance of Nitrogen Dioxide] which results in decreased expression of MIR28 mRNA (PMID 37037173)
- [Air Pollutants results in increased abundance of [Particulate Matter co-treated with Carbon co-treated with Sulfur Dioxide co-treated with Nitrogen Oxides co-treated with Carbon Monoxide]] which results in increased expression of MIR2861 mRNA (PMID 31268311)
- [Air Pollutants results in increased abundance of Particulate Matter] which affects the secretion of MIR296 (PMID 36640488)
- [[Vehicle Emissions results in increased abundance of Air Pollutants] which results in increased abundance of Carbon Dioxide] which results in increased expression of MIR29A mRNA (PMID 29980036)
- [[Vehicle Emissions results in increased abundance of Air Pollutants] which results in increased abundance of Particulate Matter] which results in increased expression of MIR29A mRNA (PMID 29980036)
- [Air Pollutants results in increased abundance of [Carbon co-treated with Particulate Matter]] which results in increased expression of MIR30A mRNA (PMID 31268311)
- [Air Pollutants results in increased abundance of [Particulate Matter co-treated with Carbon co-treated with Sulfur Dioxide co-treated with Nitrogen Oxides]] which results in increased expression of MIR30A mRNA (PMID 31268311)
- [Air Pollutants results in increased abundance of Nitrogen Dioxide] which affects the secretion of MIR3127 (PMID 36640488)
- [Air Pollutants results in increased abundance of Ozone] which affects the secretion of MIR3127 (PMID 36640488)
- [Air Pollutants results in increased abundance of Particulate Matter] which affects the secretion of MIR3127 (PMID 36640488)
- [Air Pollutants results in increased abundance of [Particulate Matter co-treated with Carbon co-treated with Sulfur Dioxide co-treated with Nitrogen Oxides]] which results in increased expression of MIR320A mRNA (PMID 31268311)
- [Air Pollutants results in increased abundance of [Particulate Matter co-treated with Carbon co-treated with Sulfur Dioxide co-treated with Nitrogen Oxides co-treated with Carbon Monoxide]] which results in increased expression of MIR342 mRNA (PMID 31268311)
- [Air Pollutants results in increased abundance of Particulate Matter] which results in increased expression of MIR34AHG mRNA (PMID 38156290)
- [Smoke results in increased abundance of Air Pollutants] which results in increased expression of MIR34BHG mRNA (PMID 38245732)
- [Air Pollutants results in increased abundance of Vehicle Emissions] which results in increased expression of MIR3612 mRNA (PMID 35917698)
- [Air Pollutants results in increased abundance of [Particulate Matter co-treated with Carbon co-treated with Sulfur Dioxide co-treated with Nitrogen Oxides co-treated with Carbon Monoxide]] which results in increased expression of MIR3654 mRNA (PMID 31268311)
- [Air Pollutants results in increased abundance of Particulate Matter] which results in decreased expression of MIR3682 mRNA (PMID 37586242)
- [Air Pollutants results in increased abundance of [Particulate Matter co-treated with Carbon co-treated with Sulfur Dioxide co-treated with Nitrogen Oxides co-treated with Carbon Monoxide]] which results in increased expression of MIR374B mRNA (PMID 31268311)
- [Air Pollutants results in increased abundance of Particulate Matter analog] which results in increased expression of MIR3929 mRNA (PMID 38156290)
- [Air Pollutants results in increased abundance of Particulate Matter] which results in increased expression of MIR3929 mRNA (PMID 38156290)
- [Air Pollutants results in increased abundance of Particulate Matter] which results in decreased expression of MIR4322 mRNA (PMID 38200189)
- [Air Pollutants results in increased abundance of Particulate Matter] which results in decreased expression of MIR4453HG mRNA (PMID 38200189)
- [Air Pollutants results in increased abundance of Particulate Matter] which results in decreased expression of MIR4485 mRNA (PMID 38200189)
- [Air Pollutants results in increased abundance of Aluminum] which results in increased expression of MIR4516 mRNA (PMID 27329587)
- [Air Pollutants results in increased abundance of Lead] which results in increased expression of MIR4516 mRNA (PMID 27329587)
- [Air Pollutants results in increased abundance of Nitrogen Dioxide] which results in increased expression of MIR451A mRNA (PMID 37037173)
- [Air Pollutants results in increased abundance of Particulate Matter] which results in increased expression of MIR451A mRNA (PMID 37037173)
- [Air Pollutants results in increased abundance of [Particulate Matter co-treated with Carbon co-treated with Sulfur Dioxide co-treated with Nitrogen Oxides]] which results in increased expression of MIR466 mRNA (PMID 31268311)
- [Air Pollutants results in increased abundance of Particulate Matter] which results in decreased expression of MIR4675 mRNA (PMID 38200189)
- [Air Pollutants results in increased abundance of Particulate Matter] which results in increased expression of MIR4755 mRNA (PMID 37586242)
- [Air Pollutants results in increased abundance of [Particulate Matter co-treated with Carbon co-treated with Sulfur Dioxide co-treated with Nitrogen Oxides]] which results in increased expression of MIR483 mRNA (PMID 31268311)
- [Air Pollutants results in increased abundance of [Particulate Matter co-treated with Carbon co-treated with Sulfur Dioxide co-treated with Nitrogen Oxides]] which results in increased expression of MIR503 mRNA (PMID 31268311)
- [Air Pollutants results in increased abundance of Particulate Matter] which affects the methylation of MIR5093 gene (PMID 35835166)
- [Air Pollutants results in increased abundance of Particulate Matter] which results in decreased expression of MIR518D mRNA (PMID 38200189)
- [Air Pollutants results in increased abundance of Particulate Matter] which results in decreased expression of MIR518E mRNA (PMID 38200189)
- [Air Pollutants results in increased abundance of Particulate Matter] which results in decreased expression of MIR521-2 mRNA (PMID 38200189)
- [Air Pollutants results in increased abundance of Particulate Matter] which results in decreased expression of MIR524 mRNA (PMID 38200189)
- [Air Pollutants results in increased abundance of Particulate Matter] which results in decreased expression of MIR573 mRNA (PMID 38200189)
- [Air Pollutants results in increased abundance of [Particulate Matter co-treated with Carbon co-treated with Sulfur Dioxide co-treated with Nitrogen Oxides co-treated with Carbon Monoxide]] which results in increased expression of MIR615 mRNA (PMID 31268311)
- [Air Pollutants results in increased abundance of [Particulate Matter co-treated with Carbon co-treated with Sulfur Dioxide co-treated with Nitrogen Oxides co-treated with Carbon Monoxide]] which results in increased expression of MIR6722 mRNA (PMID 31268311)
- [Air Pollutants results in increased abundance of Particulate Matter] which results in decreased expression of MIR9-1 (PMID 24257509)
- [Air Pollutants results in increased abundance of Soot] which results in decreased expression of MIR9-1 (PMID 24257509)
- [Air Pollutants results in increased abundance of Nitrogen Dioxide] which results in increased expression of MIR93 mRNA (PMID 37037173)
- [Air Pollutants results in increased abundance of [Particulate Matter co-treated with Carbon co-treated with Sulfur Dioxide co-treated with Nitrogen Oxides co-treated with Carbon Monoxide]] which results in increased expression of MIR93 mRNA (PMID 31268311)
- [Air Pollutants results in increased abundance of Particulate Matter] which affects the secretion of MIR93 (PMID 36640488)
- [Air Pollutants results in increased abundance of Particulate Matter] which results in increased expression of MIR93 mRNA (PMID 37037173)
- [XPO5 gene SNP affects the susceptibility to Air Pollutants] which affects the expression of MIR96 mRNA (PMID 26724585)
- [Air Pollutants results in increased abundance of Particulate Matter analog] which results in decreased expression of MIR99AHG mRNA (PMID 38156290)
- [Air Pollutants results in increased abundance of Particulate Matter] which results in decreased expression of MIR99AHG mRNA (PMID 38156290)
- [Air Pollutants results in increased abundance of [Acrolein co-treated with methacrylaldehyde co-treated with alpha-pinene co-treated with Ozone]] which results in increased expression of MIRLET7A1HG mRNA (PMID 32699268)
- [Air Pollutants results in increased abundance of Particulate Matter] which results in increased expression of MIRLET7C (PMID 37692372)
- [Air Pollutants results in increased abundance of Particulate Matter] which results in decreased expression of MIRLET7D mRNA (PMID 37586242)
- [Air Pollutants results in increased abundance of [Carbon co-treated with Particulate Matter]] which results in increased expression of MIRLET7E mRNA (PMID 31268311)
- [Air Pollutants results in increased abundance of [Particulate Matter co-treated with Carbon co-treated with Sulfur Dioxide co-treated with Nitrogen Oxides co-treated with Carbon Monoxide]] which results in increased expression of MIRLET7E mRNA (PMID 31268311)
- [Air Pollutants results in increased abundance of [Particulate Matter co-treated with Carbon co-treated with Sulfur Dioxide co-treated with Nitrogen Oxides]] which results in increased expression of MIRLET7E mRNA (PMID 31268311)
- [Air Pollutants results in increased abundance of [Carbon co-treated with Particulate Matter]] which results in increased expression of MIRLET7I mRNA (PMID 31268311)
- [Air Pollutants results in increased abundance of [Particulate Matter co-treated with Carbon co-treated with Sulfur Dioxide co-treated with Nitrogen Oxides co-treated with Carbon Monoxide]] which results in increased expression of MIRLET7I mRNA (PMID 31268311)
- [Air Pollutants results in increased abundance of Particulate Matter] which results in decreased expression of MIS12 mRNA (PMID 37586242)
- [Air Pollutants results in increased abundance of Particulate Matter] which results in increased expression of MIS12 mRNA (PMID 38156290)
- [Air Pollutants results in increased abundance of Ozone] which affects the expression of MIS18A mRNA (PMID 35430440)
- [Air Pollutants results in increased abundance of Particulate Matter] which results in decreased expression of MIS18A mRNA (PMID 37586242)
